LINC02481 (Homo sapiens): relations recorded in Comparative Toxicogenomics Database
This database curates links between chemicals and genes. Its gene-to-gene pairs are inferred by rule, often only because both genes are linked to the same chemical, so the cited papers may not show a direct effect.

LINC02481 controls expression of S100P [PMID 33656867].
LINC02481 is affected by birabresib [PMID 35486664]; ozone [PMID 33656867].